EIF3J (eukaryotic translation initiation factor 3, subunit J)
Signalling relations curated in SPIKE. Organism: Homo sapiens.

Member of: eIF3 subunits complex (complex)
Upstream: CASP3 inhibits (-) EIF3J by proteolytic processing [Bushell 2000, PMID 10672017]
Upstream: MYC activates (+) EIF3J by transcription regulation. MYC putative target genes [Zeller 2006, PMID 17093053]
Downstream: EIF3J activates (+) protein translation by dephosphorylation [Bushell 2000, PMID 10672017]
Interacts with: EIF4G1 (IP) [PMID 16932749]; EIF4G2 (IP) [PMID 16932749]; MAGED1 (IP) [PMID 16169070, 16713569]; SIAH1 (IP) [PMID 16713569]; EIF3I (Y2H) [PMID 17145710]; TADA3 (IP) [PMID 16169070]; GOLM1 (IP) [PMID 16169070]; GNB5 (IP) [PMID 16169070]; EIF3G (Y2H) [PMID 17145710]; EIF3B (IP) [PMID 14688252]; TPD52L1 (IP) [PMID 16169070]